L-asparagine biosynthesis in Lactobacillus delbrueckii subsp. bulgaricus (strain ATCC 11842 / DSM 20081 / BCRC 10696 / JCM 1002 / NBRC 13953 / NCIMB 11778 / NCTC 12712 / WDCM 00102 / Lb 14)

Class: Amino-acid biosynthesis

Sub-pathway: L-asparagine from L-aspartate (ammonia route)
Step 1 of 1: Aspartate--ammonia ligase, gene asnA (Ldb1194), UniProt P54264, EC 6.3.1.1
  L-aspartate + NH4(+) + ATP = L-asparagine + AMP + diphosphate + H(+) [RHEA:11372]
  Location: Cytoplasm
  Evidence for the pathway: by sequence model
